Data on one enzyme class from the literature (BRENDA) (part 5 of 17)
Reaction: nucleoside triphosphate + RNAn = diphosphate + RNAn+1
Variants in Hepacivirus C: D225A (mutant enzyme is capable of robust de novo initiation in the presence of Mn2+, produces reduced amounts of product of 38 nt and longer that arose from template switch) [Ranjith-Kumar 2004]; R158A (mutation decreases de novo initiation of RNA synthesis) [Ranjith-Kumar 2004]; R158A/R367A/R386A (mutation eliminates de novo initiation product even in presence of Mn2+, but enzyme is capable of primer extension) [Ranjith-Kumar 2004]; R158A/R386A (mutation eliminates de novo initiation product even in presence of Mn2+, but enzyme is capable of primer extension) [Ranjith-Kumar 2004]; R158A/R394A (mutation eliminates de novo initiation product even in presence of Mn2+, but enzyme is capable of primer extension) [Ranjith-Kumar 2004]; R386A (mutation decreases de novo initiation of RNA synthesis) [Ranjith-Kumar 2004]; R394A (mutation decreases de novo initiation of RNA synthesis) [Ranjith-Kumar 2004]; R48A (mutation decreases de novo initiation of RNA synthesis) [Ranjith-Kumar 2004]; P495A (mutation in the rGTP-specific binding site does not cause a decrease in RNA-dependent RNA polymerase in vitro. Mutation decreases RNA replication in the cell) [Cai 2005]; P496A (mutation in the rGTP-specific binding site does not cause a decrease in RNA-dependent RNA polymerase in vitro. Mutation decreases RNA replication in the cell) [Cai 2005]; R32A (mutation in the rGTP-specific binding site does not cause a decrease in RNA-dependent RNA polymerase in vitro. Mutation decreases RNA replication in the cell) [Cai 2005]; R32K (mutation in the rGTP-specific binding site does not cause a decrease in RNA-dependent RNA polymerase in vitro. Mutation decreases RNA replication in the cell) [Cai 2005]; R32S (mutation in the rGTP-specific binding site does not cause a decrease in RNA-dependent RNA polymerase in vitro. Mutation decreases RNA replication in the cell) [Cai 2005]; R503A (mutation in the rGTP-specific binding site does not cause a decrease in RNA-dependent RNA polymerase in vitro. Mutation completely ablates RNA replication in the cell) [Cai 2005]; S29A (mutation in the rGTP-specific binding site does not cause a decrease in RNA-dependent RNA polymerase in vitro. Mutation decreases RNA replication in the cell) [Cai 2005]; V499A (mutation in the rGTP-specific binding site does not cause a decrease in RNA-dependent RNA polymerase in vitro. Mutation increases RNA replication in cells) [Cai 2005]; V499G (mutation in the rGTP-specific binding site does not cause a decrease in RNA-dependent RNA polymerase in vitro. Mutation completely ablates RNA replication in the cell) [Cai 2005]
Variants in Hepacivirus C: S282T (the mutation shows reduced sensitivity to 2'-hydroxy-2'-C-methyl nucleosides) [Murakami 2008]; I482S (mutant confers resistance to AG-021541 and structurally related compounds but remains sensitive to interferon and HCV polymerase inhibitors known to interact with the active site or other allosteric sites of the protein) [Shi 2008]; I482T (mutant confers resistance to AG-021541 and structurally related compounds but remains sensitive to interferon and HCV polymerase inhibitors known to interact with the active site or other allosteric sites of the protein) [Shi 2008]; M423I (mutant confers resistance to AG-021541 and structurally related compounds but remains sensitive to interferon and HCV polymerase inhibitors known to interact with the active site or other allosteric sites of the protein) [Shi 2008]; M423T (mutant confers resistance to AG-021541 and structurally related compounds but remains sensitive to interferon and HCV polymerase inhibitors known to interact with the active site or other allosteric sites of the protein) [Shi 2008]; M423V (mutant confers resistance to AG-021541 and structurally related compounds but remains sensitive to interferon and HCV polymerase inhibitors known to interact with the active site or other allosteric sites of the protein) [Shi 2008]; M426T (mutant confers resistance to AG-021541 and structurally related compounds but remains sensitive to interferon and HCV polymerase inhibitors known to interact with the active site or other allosteric sites of the protein) [Shi 2008]; V494A (mutant confers resistance to AG-021541 and structurally related compounds but remains sensitive to interferon and HCV polymerase inhibitors known to interact with the active site or other allosteric sites of the protein) [Shi 2008]; D559G (mutant with decreased susceptibility for inhibitor A-837093) [Lu 2007]; G554D (mutant with decreased susceptibility for inhibitor A-837093) [Lu 2007]; S368A (mutant with decreased susceptibility for inhibitor A-837093) [Lu 2007]; Y448H (mutant with decreased susceptibility for inhibitor A-837093) [Lu 2007]; Y555C (mutant with decreased susceptibility for inhibitor A-837093) [Lu 2007]; A105S (62% activity compared to the wild type enzyme) [Nikonov 2008]; A97S (88% activity compared to the wild type enzyme) [Nikonov 2008]; D318N (no activity) [Nikonov 2008]; F101A (89% activity compared to the wild type enzyme) [Nikonov 2008]; F101Y (134% activity compared to the wild type enzyme) [Nikonov 2008]
Variants in Hepacivirus C: G102A (32% activity compared to the wild type enzyme) [Nikonov 2008]; G104A (146% activity compared to the wild type enzyme) [Nikonov 2008]; H95S (104% activity compared to the wild type enzyme) [Nikonov 2008]; K100I (20% activity compared to the wild type enzyme) [Nikonov 2008]; P93A (90% activity compared to the wild type enzyme) [Nikonov 2008]; P94A (115% activity compared to the wild type enzyme) [Nikonov 2008]; R98I (68% activity compared to the wild type enzyme) [Nikonov 2008]; R98K (157% activity compared to the wild type enzyme) [Nikonov 2008]; S96T (82% activity compared to the wild type enzyme) [Nikonov 2008]; S99T (no activity) [Nikonov 2008]; T92S (18% activity compared to the wild type enzyme) [Nikonov 2008]; Y103F (89% activity compared to the wild type enzyme) [Nikonov 2008]; A396G (the mutation occurs under PSI-6130 selection in cell culture, it reduces the enzyme activity compared to the wild-type enzyme) [Ali 2008]; A421V (the mutation occurs under PSI-6130 selection in cell culture, it reduces the enzyme activity compared to the wild-type enzyme) [Ali 2008]; C575S (the mutation occurs under PSI-6130 selection in cell culture, it reduces the enzyme activity compared to the wild-type enzyme) [Ali 2008]; I239L (the mutation occurs under PSI-6130 selection in cell culture, it increases the enzyme activity compared to the wild-type enzyme) [Ali 2008]; I239V (the mutation occurs under PSI-6130 selection in cell culture, it reduces the enzyme activity compared to the wild-type enzyme) [Ali 2008]; K72M (the mutation occurs under PSI-6130 selection in cell culture, it reduces the enzyme activity compared to the wild-type enzyme) [Ali 2008]; K72M/S282T (the mutation occurs under PSI-6130 selection in cell culture, it reduces the enzyme activity compared to the wild-type enzyme) [Ali 2008]; K72M/S282T/L564M (the mutation occurs under PSI-6130 selection in cell culture, it reduces the enzyme activity compared to the wild-type enzyme) [Ali 2008]; K81R (the mutation occurs under PSI-6130 selection in cell culture, it reduces the enzyme activity compared to the wild-type enzyme) [Ali 2008]; K81R/S282T (the mutation occurs under PSI-6130 selection in cell culture, it reduces the enzyme activity compared to the wild-type enzyme) [Ali 2008]; K81S/S282T (the mutation occurs under PSI-6130 selection in cell culture, it reduces the enzyme activity compared to the wild-type enzyme) [Ali 2008]; L320F (the mutation occurs under PSI-6130 selection in cell culture, it reduces the enzyme activity compared to the wild-type enzyme) [Ali 2008]
Variants in Hepacivirus C: mutant activity analysis by transient replicon assay, overview [Ali 2008]; S282S/T/C575S/Y586C (the mutation occurs under PSI-6130 selection in cell culture, it reduces the enzyme activity compared to the wild-type enzyme) [Ali 2008]; S282T (the mutation occurs under PSI-6130 selection in cell culture, it reduces the enzyme activity compared to the wild-type enzyme. The mutation of the NS5B polymerase mediates a three to sixfold loss of sensitivity to PSI-6130 compared to the wild-type enzyme, lack of cross-resistance between PSI-6130 and R1479, overview) [Ali 2008]; S282T/A396G (the mutation occurs under PSI-6130 selection in cell culture, it reduces the enzyme activity compared to the wild-type enzyme) [Ali 2008]; S282T/A421V (the mutation occurs under PSI-6130 selection in cell culture, it reduces the enzyme activity compared to the wild-type enzyme) [Ali 2008]; S282T/C575S (the mutation occurs under PSI-6130 selection in cell culture, it reduces the enzyme activity compared to the wild-type enzyme) [Ali 2008]; S282T/I239L (the mutation occurs under PSI-6130 selection in cell culture, it reduces the enzyme activity compared to the wild-type enzyme) [Ali 2008]; S282T/I239L/A396G (the mutation occurs under PSI-6130 selection in cell culture, it reduces the enzyme activity compared to the wild-type enzyme) [Ali 2008]; S282T/I239L/A396G/V485L (the mutation occurs under PSI-6130 selection in cell culture, it reduces the enzyme activity compared to the wild-type enzyme) [Ali 2008]; S282T/I239S (the mutation occurs under PSI-6130 selection in cell culture, it reduces the enzyme activity compared to the wild-type enzyme) [Ali 2008]; S282T/I239V (the mutation occurs under PSI-6130 selection in cell culture, it reduces the enzyme activity compared to the wild-type enzyme) [Ali 2008]; S282T/I239V/A396G (the mutation occurs under PSI-6130 selection in cell culture, it reduces the enzyme activity compared to the wild-type enzyme) [Ali 2008]; S282T/K81R/S84S/P I239L/A300T/L320F/L/C, A421V, Y586C (the mutation occurs under PSI-6130 selection in cell culture, it reduces the enzyme activity compared to the wild-type enzyme) [Ali 2008]; S282T/L320F (the mutation occurs under PSI-6130 selection in cell culture, it reduces the enzyme activity compared to the wild-type enzyme) [Ali 2008]; S282T/L320S (the mutation occurs under PSI-6130 selection in cell culture, it reduces the enzyme activity compared to the wild-type enzyme) [Ali 2008]; S282T/Y586C (the mutation occurs under PSI-6130 selection in cell culture, it reduces the enzyme activity compared to the wild-type enzyme) [Ali 2008]
Variants in Hepacivirus C: S96T/N142T (the mutation of the NS5B polymerase mediates resistance to R7128. Long-term culture selection with PSI-6130 in replicon cells harboring preexisting mutation S96T/N142T results in the emergence of the S282T substitution and the reversion of S96T to wild-type serine) [Ali 2008]; Y586C (the mutation occurs under PSI-6130 selection in cell culture, it reduces the enzyme activity compared to the wild-type enzyme) [Ali 2008]; E440G (naturally occuring mutation, location in the protein and role in RNA binding, overview) [Liu 2009a]; I11V (naturally occuring mutation, location in the protein and role in RNA binding, overview) [Liu 2009a]; I11V/I454V (naturally occuring mutation, location in the protein and role in RNA binding, overview) [Liu 2009a]; I432V (naturally occuring mutation, location in the protein and role in RNA binding, overview) [Liu 2009a]; I454V (naturally occuring mutation, location in the protein and role in RNA binding, overview) [Liu 2009a]; mutant NS5B DELTA21, produced by cells expressing the HCV replicon, shows increased ability to bind to RNA, with 8fold higher affinity compared to the wild-type, in the presence of cyclosporine A, overview. CsA-resistance mutations locate to two functionally related regions in NS5B structure. Purified recombinant NS5B mutants show higher de novo initiated RNA synthesis than the wild-type control [Liu 2009a]; P538T (naturally occuring mutation, location in the protein and role in RNA binding, overview) [Liu 2009a]; P540A (naturally occuring mutation, lethal effect of P540A mutation) [Liu 2009a]; Q438R (naturally occuring mutation, location in the protein and role in RNA binding, overview) [Liu 2009a]; Q438R/E440G (naturally occuring mutation, location in the protein and role in RNA binding, overview) [Liu 2009a]; R556V (naturally occuring mutation, location in the protein and role in RNA binding, overview) [Liu 2009a]; S556G (naturally occuring mutation, location in the protein and role in RNA binding, overview) [Liu 2009a]; V405L (naturally occuring mutation, location in the protein and role in RNA binding, overview) [Liu 2009a]; W550R (naturally occuring mutation, location in the protein and role in RNA binding, overview) [Liu 2009a]
Subunits in Hepacivirus C: monomer (monomers are observed at NaCl concentrations above 300 mM. Binding of short RNA substrates leads to a further increase in oligomerization, whereas GTP does not show any effect on protein/protein interactions. Nucleotide incorporation studies indicate the oligomerization state does not correlate with enzymatic activities) [Cramer 2006]; oligomer (highly oligomeric at low salt concentrations) [Cramer 2006]; x * 42000, recombinant His6-tagged NS5B, SDS-PAGE, x * 68000, recombinant RDRP, SDS-PAGE [Kumar 2009]; x * 82000, SDS-PAGE, fusion protein using the N-terminal domain of Escherichia coli lysyl-tRNA synthetase [Ryu 2010]; open and closed enzyme conformation, and enzyme domain structure, structure-function relationship, overview [Garriga 2013]
Molecular weight in Hepacivirus C: 65000 Da [Behrens 1996]; 42000 Da (x * 42000, recombinant His6-tagged NS5B, SDS-PAGE, x * 68000, recombinant RDRP, SDS-PAGE) [Kumar 2009]; 68000 Da (x * 42000, recombinant His6-tagged NS5B, SDS-PAGE, x * 68000, recombinant RDRP, SDS-PAGE) [Kumar 2009]; 82000 Da (x * 82000, SDS-PAGE, fusion protein using the N-terminal domain of Escherichia coli lysyl-tRNA synthetase) [Ryu 2010]
pH optimum in Hepacivirus C: 7 [Lohmann 1998]; 8 (assay at) [Kumar 2009]; 7.5 (assay at) [Kim 2009]; 7.4 (assay at) [Deredge 2016]
Temperature optimum in Hepacivirus C: 30 °C (assay at) [Kumar 2009, Ryu 2010, Cakir 2015]; 28 °C (assay at) [Kim 2009]; 25 °C (assay at) [Deredge 2016]
Temperature range in Hepacivirus C: 22-37 °C (when the assay temperature is increased from 22°C to 37°C the turnover number is significantly increased) [Ferrari 1999]
Thermal stability in Hepacivirus C: 23 °C (20 min, preincubation in absence of RNA, up to 90% loss of activity) [Tomei 2000]; 37 °C (20 min, preincubation in absence of RNA, complete loss of activity) [Tomei 2000]
Crystal structure in Hepacivirus C: HCV NS5B polymerase by hanging drop method at room temperature using a well buffer of 20% PEG 4000, 50 mM ammonium sulfate, 100 mM sodium acetate, pH 4.7, with 5 mM DTT, complexes are prepared by soaking the crystals for 3-24 h in solutions containing 15-20% DMSO, 20% glycerol, 20% PEG 4000, 0.1 M Hepes and 10 mM MgCl2 at pH 7.6 and an inhibitor concentration of 2-10 mM, X-ray diffraction structure determination and analysis at 2.6 A resolution for compound 29 and 2.15 A for compound 49 [Ellis 2009]
Cloning in Hepacivirus C: a hexahistidine affinity-tagged NS5B fusion protein is expressed with recombinant baculoviruses in insect cells [Lohmann 1998]; cloned and expressed in Escherichia coli with a C-terminal hexahistidine tag [Park 1999]; C-terminal hydrophobic domain deletion mutant expressed in Escherichia coli [Tomei 2000]; NS5B-hexahistidine fusion protein expressed with recombinant baculoviruses in insect Sf9 cells [Lohmann 1997]; expressed as a nonfusion protein in Escherichia coli [Johnson 2000]; recombinant full-length enzyme is expressed in insect cells [Alaoui-Lsmaili 2000]; soluble Hepatitis C virus NS5B in the glutathione S-transferase-fused form NS5Bt which lacks the C-terminal 21 amino acid residues, expressed in Escherichia coli [Yamashita 1998]; expression in Escherichia coli [Cai 2005]; expressed in Escherichia coli [Wang 2008]; expressed in Escherichia coli strain BL21(DE3) [Nikonov 2008]; wild-type and mutant enzymes, DNA and amino acid sequence determination and analysis [Ali 2008]; in vitro transcription of NS5B using SP6 RNA polymerase, and recombinant expression of His6-tagged NS5B and of untagged RDRP in Hep-G2 cells. In vitro cleavage of HCV core and NS5B mRNAs by DNAzyme in Hep-G2 cells is assessed by RT-PCR using RNA from cells co-transfected with cloned core or NS5B gene and its respective DNAzyme leading to reduction of NS5B protein activity in NDNAzyme co-transfected cells [Kumar 2009]; DNA and amino acid sequence determination and analysis, sequence comparisons, NS5B genotyping, enzyme activities, and activity with ribavirin, overview. Expression of His-tagged enzyme variants in Escherichia coli [Cannon 2009]; expression of NS5B in Huh7 cells [Kim 2009]; expression in Escherichia coli using the N-terminal domain of Escherichia coli lysyl-tRNA synthetase as a solubility enhancer [Ryu 2010]; N-terminal hexa-His-NS5BD21 (Con1 strain, GT1b with the C-terminal 21-amino acid membrane anchor domain deleted), expression in Escherichia coli [Villalba 2020]
Purification in Hepacivirus C: a hexahistidine affinity-tagged NS5B fusion protein expressed with recombinant baculoviruses in insect cells [Lohmann 1998]; purified from Escherichia coli to near homogeneity. When the 21 amino acids from the C-terminus of the protein are deleted, an inclusion body is not formed and a better purification yield is achieved [Park 1999]; full-length enzyme and C-terminal hydrophobic domain deletion mutant expressed in Escherichia coli or in Sf9 cells [Tomei 2000]; recombinant enzyme, wild-type and mutant enzymes, expressed in Escherichia coli [Qin 2001]; NS5B-hexahistidine fusion protein expressed with recombinant baculoviruses in insect Sf9 cells [Lohmann 1997]; recombinant full-length enzyme expressed in baculovirus Sf9 insect cells [Alaoui-Lsmaili 2000]; soluble Hepatitis C virus NS5B in the glutathione S-transferase-fused form NS5Bt, expressed in Escherichia coli [Yamashita 1998]; C-terminally truncated enzyme form NS5B(DELTA21) expressed in Escherichia coli [Carroll 2000]; enzyme expressed in Escherichia coli [Ranjith-Kumar 2004]; Ni2+-Sepharose column chromatography [Nikonov 2008]; recombinant His6-tagged NS5B from Hep-G2 cells by nickel affinity chromatography [Kumar 2009]; recombinant His-tagged enzyme variants from Escherichia coli by nickel affinity chromatography [Cannon 2009]
Application in Hepacivirus C: medicine (the enzyme is a key target for developing specific antiviral therapy) [Bressanelli 1999]; medicine (NS5B RdRp is a prime target for therapeutic intervention of hepatitis C virus infection) [Koch 2007]; medicine (NS5B RNA-dependent RNA polymerase is essential for replication of hepatitis C virus and is a prime target for therapeutic intervention) [Koch 2007]; medicine (NS5B is strictly required for viral replication and thus represents an attractive therapeutic target) [Kong 2007]; drug development (the enzyme is a target for drugs in therapy of HCV infection) [Liu 2009a]; analysis (assembly of a productive isoform NS5B primer-template elongation complex stalled after formation of a 9-nucleotide primer. Under optimized conditions up to 65% of NS5B can be converted into active elongation complexes. The elongation complex is extremely stable, allowing purification away from excess nucleotide and abortive initiation products) [Jin 2012]; drug development (the enzyme is a target for inhibitor design) [Deredge 2016]

Enzyme: EC 2.7.7.48: RNA-directed RNA polymerase.
Names used in Hepacivirus C: NS5B RdRp [Vo 2004, Rong 2007, Koch 2007, Kanamori 2010]; NS5B [Ranjith-Kumar 2004, Rong 2007, Wang 2008, Burton 2007, Nikonov 2008, Slater 2007, Kong 2007, Ellis 2009, Liu 2009a, Kumar 2009, Cannon 2009, Kim 2009, Jin 2012, Ryu 2010, Deredge 2016, Villalba 2020]; RNA-dependent RNA polymerase [Ranjith-Kumar 2004, Cai 2005, Murakami 2008, Shi 2008, Lu 2007, Wang 2008, Burton 2007, Nikonov 2008, Slater 2007, Kong 2007, Ellis 2009, Liu 2009a, Kim 2009, Deredge 2016, Ben Ouirane 2019, Villalba 2020, Mittal 2020]; HCV NS5B [Cai 2005]; RDRP [Cai 2005, Murakami 2008, Wang 2008, Hirashima 2007, Donner 2008, Nikonov 2008, Slater 2007, Kong 2007, Liu 2009a, Kumar 2009, Kanamori 2010, Cannon 2009, Kim 2009, Shatskaya 2013b, Garriga 2013, Mittal 2020]; HC-J4 NS5BDELTA21 (a C-terminally truncated polymerase based on the consensus sequence of pCV-J4L6S) [Cramer 2006]; RNA-dependent RNA polymerase NS5B [Cramer 2006]; HCV RdRp [Kozlov 2006]; NS5B enzyme [Gopalsamy 2006]; NS5B RNA-dependent RNA polymerase [Rong 2007, Koch 2007, Hirashima 2007, Donner 2008]; HCN NS5B protein [Lee 2006]; NS5B protein [Murakami 2008, Shi 2008, Lu 2007]; NS5b-directed RNA polymerase [Brandl 2008]; nonstructural protein 5B [Nikonov 2008, Kim 2009]; NS5B polymerase [Ali 2008, Ellis 2009, Garriga 2013]; hepatitis C virus polymerase [Liu 2009a]; RNA dependent RNA polymerase [Kumar 2009, Kanamori 2010]; RNA polymerase [Cannon 2009]; HCV NS5B polymerase [Cakir 2015]

References:
[Lohmann 1998] Lohmann, V.; Roos, A.; Körner, F.; Koch, J.O.; Bartenschlager, R. Biochemical and kinetic analyses of NS5B RNA-dependent RNA polymerase of the Hepatitis C virus (1998), Virology, 249, 108-118.
[Park 1999] Park, C.; Kee, Y.; Lee, J.; Oh, J.; Park, J.; Myung, H. Purification and characterization of recombinant Hepatitis C virus replicase (1999), J. Microbiol. Biotechnol., 9, 881-884.
[Ferrari 1999] Ferrari, E.; Wright-Minogue, J.; Fang, J.W.; Baroudy, B.M.; Lau, J.Y.; Hong, Z. Characterization of soluble Hepatitis C virus RNA-dependent RNA polymerase expressed in Escherichia coli (1999), J. Virol., 73, 1649-1654.
[Tomei 2000] Tomei, L.; Vitale, R.L.; Incitti, I.; Serafini, S.; Altamura, S.; Vitelli, A.; De Francesco, R. Biochemical characterization of a Hepatitis C virus RNA-dependent RNA polymerase mutant lacking the C-terminal hydrophobic sequence (2000), J. Gen. Virol., 81, 759-767.
[Qin 2001] Qin, W.; Yamashita, T.; Shirota, Y.; Lin, Y.; Wei, W.; Murakami, S. Mutational analysis of the structure and functions of Hepatitis C virus RNA-dependent RNA polymerase (2001), Hepatology, 33, 728-737.
[Lohmann 1997] Lohmann, V.; Korner, F.; Herian, U.; Bartenschlager, R. Biochemical properties of Hepatitis C virus NS5B RNA-dependent RNA polymerase and identification of amino acid sequence motifs essential for enzymic activity (1997), J. Virol., 71, 8416-8428.
[Johnson 2000] Johnson, R.B.; Sun, X.L.; Hockman, M.A.; Villarreal, E.C.; Wakulchik, M.; Wang, Q.M. Specificity and mechanism analysis of Hepatitis C virus RNA-dependent RNA polymerase (2000), Arch. Biochem. Biophys., 377, 129-134.
[Alaoui-Lsmaili 2000] Alaoui-Lsmaili, M.H.; Hamel, M.; L'Heureux, L.; Nicolas, O.; Bilimoria, D.; Labonte, P.; Mounir, S.; Rando, R.F. The Hepatitis C virus NS5B RNA-dependent RNA polymerase activity and susceptibility to inhibitors is modulated by metal cations (2000), J. Hum. Virol., 3, 306-316.
[Behrens 1996] Behrens, S.E.; Tomei, L.; De Francesco, R. Identification and properties of the RNA-dependent RNA polymerase of Hepatitis C virus (1996), EMBO J., 15, 12-22.
[Yamashita 1998] Yamashita, T.; Kaneko, S.; Shirota, Y.; Qin, W.; Nomura, T.; Kobayashi, K.; Murakami, S. RNA-dependent RNA polymerase activity of the soluble recombinant Hepatitis C virus NS5B protein truncated at the C-terminal region (1998), J. Biol. Chem., 273, 15479-15486.
[Carroll 2000] Carroll, S.S.; Sardana, V.; Yang, Z.; Jacobs, A.R.; Mizenko, C.; Hall, D.; Hill, L.; Zugay-Murphy, J.; Kuo, L.C. Only a small fraction of purified hepatitis C RNA-dependent RNA polymerase is catalytically competent: implications for viral replication and in vitro assays (2000), Biochemistry, 39, 8243-8249.
[Bressanelli 1999] Bressanelli, S.; Tomei, L.; Roussel, A.; Incitti, I.; Vitale, R.L.; Mathieu, M.; De Francesco, R.; Rey, F.A. Crystal structure of the RNA-dependent RNA polymerase of Hepatitis C virus (1999), Proc. Natl. Acad. Sci. USA, 96, 13034-13039.
[Vo 2004] Vo, N.V.; Tuler, J.R.; Lai, M.M.C. Enzymatic characterization of the full-length and C-terminally truncated Hepatitis C virus RNA polymerases: function of the last 21 amino acids of the C terminus in template binding and RNA synthesis (2004), Biochemistry, 43, 10579-10591.
[Ranjith-Kumar 2004] Ranjith-Kumar, C.T.; Sarisky, R.T.; Gutshall, L.; Thomson, M.; Kao, C.C. De novo initiation pocket mutations have multiple effects on hepatitis C virus RNA-dependent RNA polymerase activities (2004), J. Virol., 78, 12207-12217.
[Cai 2005] Cai, Z.; Yi, M.; Zhang, C.; Luo, G. Mutagenesis analysis of the rGTP-specific binding site of hepatitis C virus RNA-dependent RNA polymerase (2005), J. Virol., 79, 11607-11617.
[Cramer 2006] Cramer, J.; Jaeger, J.; Restle, T. Biochemical and pre-steady-state kinetic characterization of the hepatitis C virus RNA polymerase (NS5BDelta21, HC-J4) (2006), Biochemistry, 45, 3610-3619.
[Kozlov 2006] Kozlov, M.V.; Polyakov, K.M.; Ivanov, A.V.; Filippova, S.E.; Kuzyakin, A.O.; Tunitskaya, V.L.; Kochetkov, S.N. Hepatitis C virus RNA-dependent RNA polymerase: study on the inhibition mechanism by pyrogallol derivatives (2006), Biokhimiia, 71, 1021-1026.
[Gopalsamy 2006] Gopalsamy, A.; Shi, M.; Ciszewski, G.; Park, K.; Ellingboe, J.W.; Orlowski, M.; Feld, B.; Howe, A.Y. Design and synthesis of 2,3,4,9-tetrahydro-1H-carbazole and 1,2,3,4-tetrahydro-cyclopenta[b]indole derivatives as non-nucleoside inhibitors of hepatitis C virus NS5B RNA-dependent RNA polymerase (2006), Bioorg. Med. Chem. Lett., 16, 2532-2534.
[Rong 2007] Rong, F.; Chow, S.; Yan, S.; Larson, G.; Hong, Z.; Wu, J. Structure-activity relationship (SAR) studies of quinoxalines as novel HCV NS5B RNA-dependent RNA polymerase inhibitors (2007), Bioorg. Med. Chem. Lett., 17, 1663-1666.
[Koch 2007] Koch, U.; Narjes, F. Recent progress in the development of inhibitors of the hepatitis C virus RNA-dependent RNA polymerase (2007), Curr. Top. Med. Chem., 7, 1302-1329.
[Lee 2006] Lee, G.; Piper, D.E.; Wang, Z.; Anzola, J.; Powers, J.; Walker, N.; Li, Y. Novel inhibitors of hepatitis C virus RNA-dependent RNA polymerases (2006), J. Mol. Biol., 357, 1051-1057.
[Murakami 2008] Murakami, E.; Niu, C.; Bao, H.; Micolochick Steuer, H.M.; Whitaker, T.; Nachman, T.; Sofia, M.A.; Wang, P.; Otto, M.J.; Furman, P.A. The mechanism of action of beta-D-2-deoxy-2-fluoro-2-C-methylcytidine involves a second metabolic pathway leading to beta-D-2-deoxy-2-fluoro-2-C-methyluridine 5-triphosphate, a potent inhibitor of the hepatitis C virus RNA-dependent RNA polymerase (2008), Antimicrob. Agents Chemother., 52, 458-464.
[Shi 2008] Shi, S.T.; Herlihy, K.J.; Graham, J.P.; Fuhrman, S.A.; Doan, C.; Parge, H.; Hickey, M.; Gao, J.; Yu, X.; Chau, F.; Gonzalez, J.; Li, H.; Lewis, C.; Patick, A.K.; Duggal, R. In vitro resistance study of AG-021541, a novel nonnucleoside inhibitor of the hepatitis C virus RNA-dependent RNA polymerase (2008), Antimicrob. Agents Chemother., 52, 675-683.
[Lu 2007] Lu, L.; Dekhtyar, T.; Masse, S.; Pithawalla, R.; Krishnan, P.; He, W.; Ng, T.; Koev, G.; Stewart, K.; Larson, D.; Bosse, T.; Wagner, R.; Pilot-Matias, T.; Mo, H.; Molla, A. Identification and characterization of mutations conferring resistance to an HCV RNA-dependent RNA polymerase inhibitor in vitro (2007), Antiviral Res., 76, 93-97.
[Wang 2008] Wang, Y.K.; Rigat, K.L.; Sun, J.H.; Gao, M.; Roberts, S.B. RNA template-mediated inhibition of hepatitis C virus RNA-dependent RNA polymerase activity (2008), Arch. Biochem. Biophys., 470, 146-152.
[Burton 2007] Burton, G.; Ku, T.W.; Carr, T.J.; Kiesow, T.; Sarisky, R.T.; Lin-Goerke, J.; Hofmann, G.A.; Slater, M.J.; Haigh, D.; Dhanak, D.; Johnson, V.K.; Parry, N.R.; Thommes, P. Studies on acyl pyrrolidine inhibitors of HCV RNA-dependent RNA polymerase to identify a molecule with replicon antiviral activity (2007), Bioorg. Med. Chem. Lett., 17, 1930-1933.
[Hirashima 2007] Hirashima, S.; Oka, T.; Ikegashira, K.; Noji, S.; Yamanaka, H.; Hara, Y.; Goto, H.; Mizojiri, R.; Niwa, Y.; Noguchi, T.; Ando, I.; Ikeda, S.; Hashimoto, H. Further studies on hepatitis C virus NS5B RNA-dependent RNA polymerase inhibitors toward improved replicon cell activities: benzimidazole and structurally related compounds bearing the 2-morpholinophenyl moiety (2007), Bioorg. Med. Chem. Lett., 17, 3181-3186.
[Donner 2008] Donner, P.L.; Xie, Q.; Pratt, J.K.; Maring, C.J.; Kati, W.; Jiang, W.; Liu, Y.; Koev, G.; Masse, S.; Montgomery, D.; Molla, A.; Kempf, D.J. Des-A-ring benzothiadiazines: inhibitors of HCV genotype 1 NS5B RNA-dependent RNA polymerase (2008), Bioorg. Med. Chem. Lett., 18, 2735-2738.
[Brandl 2008] Brandl, M.; Wu, X.; Holper, M.; Hong, L.; Jia, Z.; Birudaraj, R.; Reddy, M.; Alfredson, T.; Tran, T.; Larrabee, S.; Hadig, X.; Sarma, K.; Washington, C.; Hill, G.; Smith, D.B. Physicochemical properties of the nucleoside prodrug R1626 leading to high oral bioavailability (2008), Drug Dev. Ind. Pharm., 34, 683-691.
[Nikonov 2008] Nikonov, A.; Juronen, E.; Ustav, M. Functional characterization of fingers subdomain-specific monoclonal antibodies inhibiting the hepatitis C virus RNA-dependent RNA polymerase (2008), J. Biol. Chem., 283, 24089-24102.
[Slater 2007] Slater, M.J.; Amphlett, E.M.; Andrews, D.M.; Bravi, G.; Burton, G.; Cheasty, A.G.; Corfield, J.A.; Ellis, M.R.; Fenwick, R.H.; Fernandes, S.; Guidetti, R.; Haigh, D.; Hartley, C.D.; Howes, P.D.; Jackson, D.L.; Jarvest, R.L.; Lovegrove, V.L.; Medhurst, K.J.; Parry, N.R.; Price, H.; Shah, P.; Singh, O.M.; Stocker, R. Optimization of novel acyl pyrrolidine inhibitors of hepatitis C virus RNA-dependent RNA polymerase leading to a development candidate (2007), J. Med. Chem., 50, 897-900.
[Kong 2007] Kong, L.; Li, S.; Han, X.; Xiang, Z.; Fang, X.; Li, B.; Wang, W.; Zhong, H.; Gao, J.; Ye, L. Inhibition of HCV RNA-dependent RNA polymerase activity by aqueous extract from Fructus Ligustri Lucidi (2007), Virus Res., 128, 9-17.
[Ali 2008] Ali, S.; Leveque, V.; Le Pogam, S.; Ma, H.; Philipp, F.; Inocencio, N.; Smith, M.; Alker, A.; Kang, H.; Najera, I.; Klumpp, K.; Symons, J.; Cammack, N.; Jiang, W.R. Selected replicon variants with low-level in vitro resistance to the hepatitis C virus NS5B polymerase inhibitor PSI-6130 lack cross-resistance with R1479 (2008), Antimicrob. Agents Chemother., 52, 4356-4369.
[Ellis 2009] Ellis, D.A.; Blazel, J.K.; Tran, C.V.; Ruebsam, F.; Murphy, D.E.; Li, L.S.; Zhao, J.; Zhou, Y.; McGuire, H.M.; Xiang, A.X.; Webber, S.E.; Zhao, Q.; Han, Q.; Kissinger, C.R.; Lardy, M.; Gobbi, A.; Showalter, R.E.; Shah, A.M.; Tsan, M.; Patel, R.A.; LeBrun, L.A.; Kamran, R.; Bartkowski, D.M.; Nolan, T.G.; Norris, D.A.; S, S.e. 5,5- and 6,6-dialkyl-5,6-dihydro-1H-pyridin-2-ones as potent inhibitors of HCV NS5B polymerase (2009), Bioorg. Med. Chem. Lett., 19, 6047-6052.
[Liu 2009a] Liu, Z.; Robida, J.M.; Chinnaswamy, S.; Yi, G.; Robotham, J.M.; Nelson, H.B.; Irsigler, A.; Kao, C.C.; Tang, H. Mutations in the hepatitis C virus polymerase that increase RNA binding can confer resistance to cyclosporine A (2009), Hepatology, 50, 25-33.
[Kumar 2009] Kumar, D.; Chaudhury, I.; Kar, P.; Das, R.H. Site-specific cleavage of HCV genomic RNA and its cloned core and NS5B genes by DNAzyme (2009), J. Gastroenterol. Hepatol., 24, 872-878.
[Kanamori 2010] Kanamori, H.; Yuhashi, K.; Ohnishi, S.; Koike, K.; Kodama, T. RNA dependent RNA polymerase of hepatitis C virus binds to its coding region RNA stem-loop structure, 5BSL3.2, and its negative strand (2010), J. Gen. Virol., 91, 1207-1212.
[Cannon 2009] Cannon, N.A.; Donlin, M.J.; Mayes, L.M.; Lyra, A.C.; Di Bisceglie, A.M.; Tavis, J.E. Evidence for action of ribavirin through the hepatitis C virus RNA polymerase (2009), J. Viral Hepat., 16, 595-604.
[Kim 2009] Kim, S.J.; Kim, J.H.; Sun, J.M.; Kim, M.G.; Oh, J.W. Suppression of hepatitis C virus replication by protein kinase C-related kinase 2 inhibitors that block phosphorylation of viral RNA polymerase (2009), J. Viral Hepat., 16, 697-704.
[Jin 2012] Jin, Z.; Leveque, V.; Ma, H.; Johnson, K.A.; Klumpp, K. Assembly, purification, and pre-steady-state kinetic analysis of active RNA-dependent RNA polymerase elongation complex (2012), J. Biol. Chem., 287, 10674-10683.
[Ryu 2010] Ryu, K.; Kim, K.H.; Yoo, S.Y.; Lee, E.Y.; Lim, K.H.; Min, M.K.; Kim, H.; Choi, S.I.; Seong, B.L. Production and characterization of active hepatitis C virus RNA-dependent RNA polymerase (2010), Protein Expr. Purif., 71, 147-152.
[Cakir 2015] Cakir, G.; Kuecuekguezel, I.; Guhamazumder, R.; Tatar, E.; Manvar, D.; Basu, A.; Patel, B.A.; Zia, J.; Talele, T.T.; Kaushik-Basu, N. Novel 4-thiazolidinones as non-nucleoside inhibitors of hepatitis C virus NS5B RNA-dependent RNA polymerase (2015), Arch. Pharm., 348, 10-22.
[Shatskaya 2013b] Shatskaya, G.S.; Dmitrieva, T.M. Structural organization of viral RNA-dependent RNA polymerases (2013), Biochemistry (Moscow), 78, 231-235.
[Deredge 2016] Deredge, D.; Li, J.; Johnson, K.A.; Wintrode, P.L. Hydrogen/deuterium exchange kinetics demonstrate long range allosteric effects of thumb site 2 inhibitors of hepatitis C viral RNA-dependent RNA polymerase (2016), J. Biol. Chem., 291, 10078-10088.
[Garriga 2013] Garriga, D.; Ferrer-Orta, C.; Querol-Audi, J.; Oliva, B.; Verdaguer, N. Role of motif B loop in allosteric regulation of RNA-dependent RNA polymerization activity (2013), J. Mol. Biol., 425, 2279-2287.
[Ben Ouirane 2019] Ben Ouirane, K.; Boulard, Y.; Bressanelli, S. The hepatitis C virus RNA-dependent RNA polymerase directs incoming nucleotides to its active site through magnesium-dependent dynamics within its F motif (2019), J. Biol. Chem., 294, 7573-7587 .
[Villalba 2020] Villalba, B.; Li, J.; Johnson, K.A. Resistance to excision determines efficiency of hepatitis C virus RNA-dependent RNA polymerase inhibition by nucleotide analogs (2020), J. Biol. Chem., 295, 10112-10124 .
[Mittal 2020] Mittal, L.; Kumari, A.; Suri, C.; Bhattacharya, S.; Asthana, S. Insights into structural dynamics of allosteric binding sites in HCV RNA-dependent RNA polymerase (2020), J. Biomol. Struct. Dyn., 38, 1612-1625 .